A KEGG ortholog group

Functional classification:
* KEGG Orthology (KO) > Not Included in Pathway or Brite > Unclassified: metabolism > Enzymes with EC numbers
* Enzymes > 1. Oxidoreductases > 1.8  Acting on a sulfur group of donors > 1.8.1  With NAD+ or NADP+ as acceptor > 1.8.1.15  this ortholog

Name of this ortholog: mycothione reductase
KEGG ortholog K17883
Symbol: mtr
EC: 1.8.1.15

Genes in model organisms:
* Mycobacterium tuberculosis H37Rv: mtr

References:
* Patel MP and Blanchard JS. Expression, purification, and characterization of Mycobacterium tuberculosis mycothione reductase. Biochemistry 38:11827-33 (1999) doi:10.1021/bi991025h
